trans-Golgi network membrane
Organism: Homo sapiens
Source: UniProt location, location

Members (120):
- AP4B1, AP4E1, AP4M1, AP4S1, AQP2, ARF5, ARF6, ARFGEF1, ARFIP1, ARFIP2, ARL1, ATG9A, ATP2C1, ATP2C2, ATP7A, ATP7B, ATP9A, ATP9B, B4GALNT2, BAIAP3, BECN1, BET1L, BIRC6, BOK, BPNT2, C11orf24, CABP7, CALN1, CCDC91, CHST2, CLVS1, CLVS2, CNST, CPTP, CRACR2A, ELAPOR1, FCMR, FURIN, FUT9, GCC2, GGA1, GGA2, GGA3, GOLGA1, GOLGA4, GOLPH3, GOLPH3L, GOPC, GPR107, GPR108
- HAS3, HLA-DPA1, HLA-DPB1, HLA-DQA1, HLA-DQA2, HLA-DQB1, HLA-DQB2, HLA-DRB4, HLA-DRB5, KIAA0319L, LGR5, LLGL1, LRBA, MARCHF1, MLANA, MMP24, MYO6, NDST1, NSG1, NSG2, OSBPL11, OSBPL9, PCSK7, PI4K2A, PLD4, PLEKHA3, PLEKHA8, PLPP3, PTGFRN, RAB10, RAB11FIP3, RAB13, RAB14, RAB30, RAB31, RAB43, SCAMP1, SCAMP2, SCAMP5, SCYL2, SEC22B, SLC24A5, SLC30A5, SLC30A6, SLC39A9, SLC9A7, SLC9A8, SNX1, SORL1, SPG21
- ST3GAL1, STX11, STX6, SYNRG, SYT11, TEPSIN, TGOLN2, TMED10, TMED9, TMEM45B, VAMP4, VAMP5, VAMP7, VPS13B, VPS52, VPS53, YIPF1, YIPF2, YIPF7, ZDHHC23